Porous organic polymers based on carbon–carbon coupling reaction: synthesis and applications
Porous organic polymers based on carbon–carbon coupling reaction: synthesis and applications. Yifan Li, et al. Chem Sci. 2026 Mar 25;17(16). PMC13034183, F3

(a) The synthesis of PAF-1.3 Copyright 2009 Wiley-VCH GmbH. (b) The synthesis of PAF-5.34 Copyright 2011 the Royal Society of Chemistry. (c) The synthesis of JUC-Z2.36 Copyright 2012 Springer Nature. and JUC-Z4.37 Copyright 2013 the Royal Society of Chemistry. (d) Synthetic route for PPN-3, PPN-4, PPN-5, and PAF-1.13 Copyright 2011 Wiley-VCH GmbH. (e) Synthetic pathway towards the CMPs P1–P2.43 Copyright 2008 American Chemical Society. (f) A representation of the synthesis of PAF-76 employing TTBPM and TBPP reactants.41 Copyright 2016 Wiley-VCH GmbH. (g) The synthesis of PP-CMP.44 Copyright 2017 Science China Press. (h) The synthesis of TPOP-4 and CPOP-1.47 Copyright 2011 the Royal Society of Chemistry
